A compound

Properties:
- Formula: C9H16N6O8S
- Exact mass: 368.075
- Mol weight: 368.3237

Classification:
- Natural toxins > Marine biotoxins > Paralytic shellfish poisoning; PSP > Decarbamoyl derivatives

The compound described above: Decarbamoylgonyautoxin 1
KEGG compound C20022

Cross-references:
- CAS: 122075-86-9
- PubChem: 135626488
- ChEBI: 138835
